Reaction: NADH (MNXM10) + Crotonyl-N-acetylcysteamine (MNXM164688) = Butanoyl-N-acetylcysteamine (MNXM164606) + NAD(+) (MNXM8)
Not balanced or not checked.
Compounds:
- NADH (MNXM10; chebi:57945), C21H27N7O14P2, charge -2, SMILES NC(=O)C1=CN([C@@H]2O[C@H](COP(=O)([O-])OP(=O)([O-])OC[C@H]3O[C@@H](N4C=NC5=C4N=CN=C5N)[C@H](O)[C@@H]3O)[C@@H](O)[C@H]2O)C=CC1
- Crotonyl-N-acetylcysteamine (MNXM164688; sabiorkM:28785)
- Butanoyl-N-acetylcysteamine (MNXM164606; sabiorkM:28784)
- NAD(+) (MNXM8; chebi:57540), C21H26N7O14P2, charge -1, SMILES NC(=O)C1=CC=C[N+]([C@@H]2O[C@H](COP(=O)([O-])OP(=O)([O-])OC[C@H]3O[C@@H](N4C=NC5=C4N=CN=C5N)[C@H](O)[C@@H]3O)[C@@H](O)[C@H]2O)=C1

The same reaction in each source database:
- SABIO-RK: NADH + H+ + Crotonyl-N-acetylcysteamine = NAD+ + Butanoyl-N-acetylcysteamine

Names: enoyl-[acyl-carrier-protein] reductase (NADH)
EC numbers: 1.3.1.9 (enoyl-[acyl-carrier-protein] reductase (NADH))
Source identifiers: SABIO-RK 13381
MetaNetX MNXR131997
